Regulog: SPO0590 - Rhodobacterales
Species: Rhodobacterales
Database: RegPrecise 3
Biological process: Sugar utilization
Regulator family: LacI
Regulator type: Transcription factor
Regulation mode: repressor
Genomes: Roseovarius nubinhibens ISM (5 genes); Silicibacter pomeroyi DSS-3 (9 genes); Jannaschia sp. CCS1 (12 genes); Roseobacter sp. MED193 (11 genes); Roseovarius sp. 217 (9 genes)
Most common sites: AAATGTAAGCGCTTGCAATA, CCATGCAAGCGCTTACATTG, CAATGTAAGCGCTTGCATGG, TATTGCAAGCGCTTACATTT, GCGTGTAAGCGCTTGCATCG, AAATGTAAGCGCTTACATTG

Regulated gene orthologs, most conserved first:
- hisD1 (putative histidinol dehydrogenase): 5 of 5 genomes (ISM_05010, SPO0594, Jann_1398, MED193_17064, ROS217_11221)
- gno (Gluconate 5-dehydrogenase (EC 1.1.1.69)): 5 of 5 genomes (ISM_05015, SPO0595, Jann_1399, MED193_17059, ROS217_11226)
- sdh (Sorbitol dehydrogenase (EC 1.1.1.14)): 5 of 5 genomes (ISM_05020, SPO0596, Jann_1400, MED193_17054, ROS217_11231)
- usp (Universal stress family protein): 5 of 5 genomes (ISM_05025, SPO0597, Jann_1352, MED193_17049, ROS217_11236)
- SPO0590 (Transcriptional regulator, LacI family): 5 of 5 genomes (ISM_05005, SPO0590, Jann_1347, MED193_17089, ROS217_11196)
- dctP (C4-dicarboxylate ABC transporter, periplasmic component): 4 of 5 genomes (SPO0591, Jann_1349, MED193_17079, ROS217_11206)
- dctQ (C4-dicarboxylate ABC transporter, small permease component): 4 of 5 genomes (SPO0592, Jann_1350, MED193_17074, ROS217_11211)
- dctM (C4-dicarboxylate ABC transporter, large permease component): 4 of 5 genomes (SPO0593, Jann_1351, MED193_17069, ROS217_11216)
- ldh (L-lactate dehydrogenase (EC 1.1.2.3)): 4 of 5 genomes (SPO0598, Jann_1403, MED193_17034, ROS217_11241)
- comD (Sulfopyruvate decarboxylase - alpha subunit (EC 4.1.1.79)): 2 of 5 genomes (Jann_1401, MED193_17044)
- comE (Sulfopyruvate decarboxylase - beta subunit (EC 4.1.1.79)): 2 of 5 genomes (Jann_1402, MED193_17039)
